Ortholog: citronellol/citronellal dehydrogenase
KEGG ortholog K13774
Symbol: atuB

Reactions catalysed:
* (R)-(+)-Citronellal + NAD+ + H2O <=> Citronellate + NADH + H+ (R08087)
* (S)-(-)-Citronellal + NAD+ + H2O <=> Citronellate + NADH + H+ (R08096)
* beta-Citronellol + NAD+ <=> (R)-(+)-Citronellal + NADH + H+ (R10125)
* (-)-Citronellol + NAD+ <=> (S)-(-)-Citronellal + NADH + H+ (R10126)

Pathways:
* Pinene, camphor and geraniol degradation (map00907)
* Biosynthesis of secondary metabolites (map01110)
* Microbial metabolism in diverse environments (map01120)

Genes in model organisms:
* Pseudomonas aeruginosa PAO1: atuB

Cross-references:
* COG: COG1028
* GO: 0034821 0034822

References:
* Forster-Fromme K et al. Identification of genes and proteins necessary for catabolism of acyclic terpenes and leucine/isovalerate in Pseudomonas aeruginosa. Appl Environ Microbiol 72:4819-28 (2006) doi:10.1128/AEM.00853-06
